SynGO synapse annotation of Vps35
Organism: Mus musculus
Type: Gene Ontology causal activity model
Rationale: From Results section: "Approximately 22% of VPS35 immunoreactivity showed also VAMP2/synaptobrevin reactivity (Manders' coefficient M1: 0.22 ± 0.01), while approximately 35% of synapses contained VPS35 signal (Manders' coefficient M2: 0.35 ± 0.02) (Fig. 1a,b). " (...) "VPS35 immunoreactivity was more frequently found in the presynaptic side (82.4%) than in the postsynaptic side (17.6%; SEM = 1.8, Fig. 1d), and it was not observed in negative controls (blocking peptide, Supplementary Fig. S2). The presynaptic location of VPS35 was verified by immuno-gold electron microscopy using two different antibodies against VPS35 detected by Protein A-gold 10 nm. VPS35 immunosignal of both antibodies was detected inside presynaptic terminals (Fig. 1e-f, Supplementary Fig. S1), but not in the negative controls (absence of primary antibody, Supplementary Fig. S2).". Experimental description: From Results section: "We first characterized the distribution of retromer in mouse hippocampal synapses. We performed immunocytochemistry against VPS35 together with a synaptic marker (VAMP2/synaptobrevin) in cultured wild-type neurons after 14 days in vitro (DIV14)." (...) "We immunostained free floating sections of wild-type mouse brain to test in which synaptic compartments VPS35 can be found using electron microscopy."
Gene products: Vps35

Annotated activities:
1. activity of Vps35 [PMID 29445238]
   occurs in: postsynapse (part of hippocampal formation) [PMID 29445238]